Caption: Transcriptional regulation pathway of KNAT7 gene. SCW-associated upstream transcription factors (MYB61, SND1/NST1/NST2, VND1/VND7) and MYB46 directly bind the binding sites in the KNAT7 gene promoter to regulate the expression of the KNAT7 gene. KNAT7 positively regulates the expression of various xylan synthesis genes (IRX9/10 and IRX14L/FRA8). Interactions between KNAT7 and KNAT3 TFs might regulate F5H expression, and the interactions between KNAT7 and BLH6 negatively regulate the expression of the homeodomain-ZIP (HD-ZIP) TF gene Revoluta. All these interactions ultimately regulate SCW formation in higher plants. All genes are shown as rounded rectangles and proteins are indicated by rectangles.
Paper: Understanding the Modus Operandi of Class II KNOX Transcription Factors in Secondary Cell Wall Biosynthesis. Akula Nookaraju, et al. Plants (Basel). 2022 Feb;11(4):493. PMC8880547, F2
Pathway figure: Understanding the Modus Operandi of Class II KNOX Transcription Factors in Secondary Cell Wall Biosynthesis
